Anaerobic respiration

Organism: Bacillus subtilis 168
Source: SubtiWiki functional category

Genes and their functions:
- narG (BSU_37280): nitrate respiration, nitrogen assimilation
   product: nitrate reductase (alpha subunit)
   reaction: quinol + nitrate => quinone + H2O + nitrite (according to UniProt)
   cofactors: Fe-S cluster [PMID 11289299]; MoCo [PMID 11289299]
   localization: cell membrane [PMID 23880299]
- narH (BSU_37270): nitrate respiration, nitrogen assimilation
   product: nitrate reductase (beta subunit)
   reaction: quinol + nitrate => quinone + H2O + nitrite (according to UniProt)
   cofactors: Fe-S cluster [PMID 11289299]
   localization: cell membrane (according to UniProt)
- narI (BSU_37250): nitrate respiration, nitrogen assimilation
   product: nitrate reductase (gamma subunit)
   reaction: quinol + nitrate => quinone + H2O + nitrite (according to UniProt)
   cofactors: heme b [PMID 11289299]
   localization: cell membrane (according to UniProt)
- narJ (BSU_37260): nitrate respiration, nitrogen assimilation
   product: chaperone for the nitrate reductase (protein J)
- narK (BSU_37320): nitrate respiration, nitrite export
   product: nitrite extrusion protein
   localization: cell membrane [PMID 18763711]
- nasD (BSU_03300): utilization of nitrite as nitrogen source
   product: assimilatory nitrite reductase (subunit)
   EC: 1.7.1.4
   reaction: 2 H2O + 3 NADP+ + NH4+ => 5 H+ + 3 NADPH + nitrite (according to UniProt); 2 H2O + 3 NAD+ + NH4+ => 5 H+ + 3 NADH + nitrite (according to UniProt)
   cofactors: Fe-S cluster [PMID 11289299]; FAD [PMID 11289299]
- nasE (BSU_03290): utilization of nitrite as nitrogen source
   product: assimilatory nitrite reductase (subunit)
   EC: 1.7.1.4
   reaction: 2 H2O + 3 NADP+ + NH4+ => 5 H+ + 3 NADPH + nitrite (according to UniProt); 2 H2O + 3 NAD+ + NH4+ => 5 H+ + 3 NADH + nitrite (according to UniProt)
   cofactors: NAD [PMID 11289299]; FeS cluster [PMID 29292548]
   localization: cytoplasm (according to Swiss-Prot)
- nasF (BSU_03280): nitrate respiration
   product: uroporphyrinogen methyltransferase
   EC: 2.1.1.107
   reaction: 2 S-adenosyl-L-methionine + uroporphyrinogen III => H+ + precorrin-2 + 2 S-adenosyl-L-homocysteine (according to UniProt)
- ywcJ (BSU_38060): unknown
   localization: cell membrane (according to UniProt)

Parent categories: Metabolism > Electron transport and ATP synthesis > Respiration
